Organism: Homo sapiens

Ligands in cell-cell communication lists:
Glycine: listed by MEBOCOST, MetaLinksDB; metabolite receptor; metabolite activation; score 914
Taurine: listed by MEBOCOST, MetaLinksDB; metabolite receptor; metabolite activation; score 800
Gly (made or released through SHMT1+SHMT2+SLC32A1): listed by NeuronChatDB; Neurotransmitter
Zinc: listed by MEBOCOST; metabolite receptor
beta-Alanine: listed by MetaLinksDB; metabolite activation; score 800

Receptor: GLRA3
Protein name: Glycine receptor subunit alpha-3